Reaction: CMP + a [protein with EGF-like domain]-3-O-[N-acetyl-alpha-neuraminyl-(2->3)-beta-D-galactosyl-(1->4)-N-acteyl-beta-D-glucosaminyl-(1->3)-alpha-L-fucosyl]-(L-serine/L-threonine) + H(+) = CMP-N-acetyl-beta-neuraminate + a [protein with EGF-like domain]-3-O-[beta-D-galactosyl-(1->4)-N-acteyl-beta-D-glucosaminyl-(1->3)-alpha-L-fucosyl]-(L-serine/L-threonine)
Mass and charge balanced.

The same reaction in each source database:
- MetaCyc: CMP-N-acetyl-beta-neuraminate + a [protein with EGF-like domain]-3-O-[beta-D-galactosyl-(1->4)-N-acteyl-beta-D-glucosaminyl-(1->3)-alpha-L-fucosyl]-(L-serine/L-threonine) => CMP + a [protein with EGF-like domain]-3-O-[N-acetyl-alpha-neuraminyl-(2->3)-beta-D-galactosyl-(1->4)-N-acteyl-beta-D-glucosaminyl-(1->3)-alpha-L-fucosyl]-(L-serine/L-threonine) + H+

Names: beta-galactoside alpha-2,3-sialyltransferase
EC numbers: 2.4.3.4 (beta-galactoside alpha-2,3-sialyltransferase)
Source identifiers: MetaCyc RXN-22966
MetaNetX MNXR199683
